Direct and indirect effects of FGF21 on skeletal muscle and bone
Skeletal Muscle and Bone – Emerging Targets of Fibroblast Growth Factor-21. Hui Sun, et al. Front Physiol. 2021;12:625287. PMC7982600, F2

Direct and indirect effects of FGF21 on skeletal muscle and bone. By regulating fiber type distribution and fiber size, skeletal muscle mass might be impacted by FGF21. Under certain pathological conditions, FGF21 is a causative factor of muscle atrophy. The direct effects of FGF21 on skeletal muscle are enhancing glucose uptake and insulin sensitization. FGF21’s action on muscle glucose metabolism might also be indirectly mediated by adiponectin secreted from adipose tissue. By stimulation of adipogenesis in BMSCs by FGF21, bone formation is decreased. FGF21 may stimulate bone absorption directly by increasing osteoclastogenesis and indirectly via induction of IGFBP-1. In addition, by blunting the GH/IGF-1 signaling pathway in liver, bone growth is indirectly inhibited by FGF21. BMSCs: bone marrow-derived mesenchymal stem cells; GH/IGF-1: growth hormone/insulin-like growth factor-1; IGFBP-1: IGF-1 binding protein 1.

Text mining of the figure suggests these Mus musculus genes: Fgf21, Gh, Igf1
